BioModels BIOMD0000000996: Strasen2018 - TGFb SMAD Signalling - Restimulation with 100pM TGFb at 6hr

Organism: Homo sapiens
Publication: PMID 29371237
Annotated as: GO:0038105, GO:0007179

Restimulation with 100pM TGFβ at 6hr- figure 4G

Compartments: cyt (size 2) NCIT:C13226; nuc (size 1) NCIT:C13197

Species
- TGFb_TGFR1_surface [cyt]: symbol TGFb_R1_surface; initial 16.1097; UniProt P36897 TGFBR1; UniProt P01137 TGFB1; GO:0070021; NCIT:C13376
- TGFb_TGFR2_surface [cyt]: symbol TGFb_R2_surface; initial 6.94112; UniProt P37173 TGFBR2; UniProt P01137 TGFB1; GO:0070021; NCIT:C13376
- TGFb_TGFR1_endo [cyt]: symbol TGFb_R1_endo; initial 18.7631; UniProt P01137 TGFB1; UniProt P36897 TGFBR1; GO:0070021; GO:0016197
- TGFb_TGFR2_endo [cyt]: symbol TGFb_R2_endo; initial 28.0581; UniProt P01137 TGFB1; UniProt P37173 TGFBR2; GO:0016197; GO:0070021
- TGFb [cyt]: initial 0; UniProt P01137 TGFB1
- TGFb_In [cyt]: initial 0; UniProt P01137 TGFB1; GO:0016197
- Active_TGFR2 [cyt]: symbol Active_R2; initial 0; UniProt P37173 TGFBR2; NCIT:C45329
- Active_TGFb-TGFR1-TGFR2 [cyt]: symbol Active_Rec; initial 0; UniProt P37173 TGFBR2; UniProt P36897 TGFBR1; UniProt P01137 TGFB1; NCIT:C45329
- Active_TGFb-TGFR1-TGFR2_endo [cyt]: symbol Active_Rec_endo; initial 0; UniProt P36897 TGFBR1; UniProt P01137 TGFB1; UniProt P37173 TGFBR2; NCIT:C45329; GO:0016197
- Inactive_TGFb-TGFR1-TGFR2 [cyt]: symbol Inactive_Rec; initial 0; UniProt P36897 TGFBR1; UniProt P01137 TGFB1; UniProt P37173 TGFBR2; NCIT:C154407
- pSMAD2_c [cyt]: symbol pS2_c; initial 0; UniProt Q15796 SMAD2; NCIT:C13226; PR:000037070
- SMAD2_c [cyt]: symbol S2_c; initial 638.643; UniProt Q15796 SMAD2; NCIT:C13226
- SMAD4_c [cyt]: symbol S4_c; initial 460.476; UniProt Q13485 SMAD4; NCIT:C13226
- pS2_pS2_S4_c [cyt]: initial 0; UniProt Q13485 SMAD4; UniProt Q15796 SMAD2; NCIT:C13226; PR:000037070
- pSMAD2_trimer_c [cyt]: symbol pS2_pS2_pS2_c; initial 0; UniProt Q15796 SMAD2; GO:0070206; NCIT:C13226; PR:000037070
- SMAD7_mRNA [cyt]: symbol Smad7mRNA; initial 0.0564201; UniProt O15105 SMAD7
- SMAD7 [cyt]: symbol S7; initial 12.0434; UniProt O15105 SMAD7
- SMAD7_mRNA1 [nuc]: symbol Smad7mRNA1; initial 0.367083; UniProt O15105 SMAD7
- pSMAD2_n [nuc]: symbol pS2_n; initial 0; UniProt Q15796 SMAD2; NCIT:C13197; PR:000037070
- pS2_pS2_S4_n [nuc]: initial 0; UniProt Q15796 SMAD2; UniProt Q13485 SMAD4; PR:000037070; NCIT:C13197
- pSMAD2_trimer_n [nuc]: symbol pS2_pS2_pS2_n; initial 0; UniProt Q15796 SMAD2; PR:000037070; NCIT:C13197
- SMAD2_n [nuc]: symbol S2_n; initial 237.399; UniProt Q15796 SMAD2; NCIT:C13197
- SMAD4_n [nuc]: symbol S4_n; initial 169.417; UniProt Q13485 SMAD4; NCIT:C13197

Reactions
1. reaction1: TGFb [cyt] => (nothing)
   modifier: TGFb_TGFR2_surface [cyt] (raises the rate)
   rate = cyt * Function_for_reaction1(TGFb, TGFb_R2_surface, k_medium, kf_R2_activation)
   NCIT:C20139
2. reaction2: TGFb_TGFR2_surface [cyt] => (nothing)
   modifier: TGFb [cyt] (raises the rate)
   rate = cyt * Function_for_reaction2(TGFb, TGFb_R2_surface, kf_R2_activation)
   GO:0001881
3. reaction3: (nothing) => Active_TGFR2 [cyt]
   modifiers: TGFb [cyt] (raises the rate), TGFb_TGFR2_surface [cyt] (raises the rate)
   rate = cyt * Function_for_reaction3(TGFb, TGFb_R2_surface, kf_R2_activation)
   NCIT:C40702
4. reaction4: Active_TGFR2 [cyt] => (nothing)
   rate = cyt * Function_for_reaction4(Active_R2, index_kb_R2, kf_R2_activation)
   GO:0032801
5. reaction5: (nothing) => TGFb_TGFR2_surface [cyt]
   modifier: Active_TGFR2 [cyt] (raises the rate)
   rate = cyt * Function_for_reaction5(Active_R2, index_kb_R2, kf_R2_activation)
   GO:0034394
6. reaction6: (nothing) => TGFb [cyt]
   modifier: Active_TGFR2 [cyt] (raises the rate)
   rate = cyt * Function_for_reaction6(Active_R2, index_kb_R2, k_medium, kf_R2_activation)
7. reaction7: TGFb_TGFR1_surface [cyt] + Active_TGFR2 [cyt] => Active_TGFb-TGFR1-TGFR2 [cyt]
   rate = cyt * kf_R1_activation * TGFb_R1_surface * Active_R2
8. reaction8: Active_TGFb-TGFR1-TGFR2 [cyt] => TGFb_TGFR1_surface [cyt] + Active_TGFR2 [cyt]
   rate = cyt * Function_for_reaction8(Active_Rec, index_kb_R1, kf_R1_activation)
9. reaction9: Active_TGFb-TGFR1-TGFR2_endo [cyt] => TGFb_TGFR1_endo [cyt] + TGFb_In [cyt]
   rate = cyt * kdeg_R2 * Active_Rec_endo
   GO:0001881
10. reaction10: Active_TGFb-TGFR1-TGFR2_endo [cyt] => TGFb_TGFR2_endo [cyt] + TGFb_In [cyt]
   rate = cyt * kdeg_R1 * Active_Rec_endo
   GO:0001881
11. reaction11: Active_TGFb-TGFR1-TGFR2_endo [cyt] => TGFb_TGFR1_endo [cyt] + TGFb_TGFR2_endo [cyt]
   rate = cyt * kin_deg_Ligand * Active_Rec_endo
   GO:0001881
12. reaction12: TGFb_TGFR1_endo [cyt] => (nothing)
   rate = cyt * kdeg_R1 * TGFb_R1_endo
13. reaction13: TGFb_TGFR2_endo [cyt] => (nothing)
   rate = cyt * kdeg_R2 * TGFb_R2_endo
14. reaction14: Active_TGFb-TGFR1-TGFR2 [cyt] + SMAD7 [cyt] => Inactive_TGFb-TGFR1-TGFR2 [cyt]
   rate = cyt * kf_Seq_S7_Rec * Active_Rec * S7
15. reaction15: Inactive_TGFb-TGFR1-TGFR2 [cyt] => Active_TGFb-TGFR1-TGFR2 [cyt] + SMAD7 [cyt]
   rate = cyt * Function_for_reaction15(Inactive_Rec, index_seq_kb, kf_Seq_S7_Rec)
   GO:0001881
16. reaction16: Inactive_TGFb-TGFR1-TGFR2 [cyt] => TGFb_TGFR1_surface [cyt] + TGFb_TGFR2_surface [cyt] + SMAD7 [cyt]
   rate = cyt * Function_for_reaction16(Inactive_Rec, index_induced_ligand_deg, kin_deg_Ligand)
   GO:0001881
17. reaction17: Inactive_TGFb-TGFR1-TGFR2 [cyt] => TGFb_TGFR1_surface [cyt] + TGFb_In [cyt] + SMAD7 [cyt]
   rate = cyt * Function_for_reaction17(Inactive_Rec, index_induced_R2_deg, kdeg_R2)
   GO:0001881
18. reaction18: TGFb_TGFR1_surface [cyt] => TGFb_TGFR1_endo [cyt]
   rate = cyt * k_in_1 * TGFb_R1_surface
   GO:0048227
19. reaction19: TGFb_TGFR2_surface [cyt] => TGFb_TGFR2_endo [cyt]
   rate = cyt * k_in_2 * TGFb_R2_surface
   GO:0048227
20. reaction20: TGFb_TGFR1_endo [cyt] => TGFb_TGFR1_surface [cyt]
   rate = cyt * Function_for_reaction20_3(TGFb_R1_endo, index_k_out_1_relative_speed, k_in_1)
   GO:1990126
21. reaction21: TGFb_TGFR2_endo [cyt] => TGFb_TGFR2_surface [cyt]
   rate = cyt * Function_for_reaction21_3(TGFb_R2_endo, index_k_out_2_relative_speed, k_in_2)
   GO:1990126
22. reaction22: Active_TGFb-TGFR1-TGFR2 [cyt] => Active_TGFb-TGFR1-TGFR2_endo [cyt]
   rate = cyt * Function_for_reaction22_3(Active_Rec, index_active_Rec_internalize, k_in_1)
   GO:0048227
23. reaction23: Active_TGFb-TGFR1-TGFR2_endo [cyt] => TGFb_TGFR1_endo [cyt] + TGFb_TGFR2_endo [cyt] + TGFb_In [cyt]
   rate = cyt * k_disso_Active_Rec * Active_Rec_endo
   GO:0001881
24. reaction24: TGFb_In [cyt] => (nothing)
   rate = cyt * kin_deg_Ligand * TGFb_In
25. reaction25: SMAD2_c [cyt] => pSMAD2_c [cyt]
   modifier: Active_TGFb-TGFR1-TGFR2_endo [cyt] (raises the rate)
   rate = cyt * Function_for_reaction25__1(Active_Rec_endo, S2_c, k_phosphorylation)
26. reaction26: 2 pSMAD2_c [cyt] + SMAD4_c [cyt] => pS2_pS2_S4_c [cyt]
   rate = cyt * kf_trimmer * pS2_c^2 * S4_c
   GO:0070208
27. reaction27: pS2_pS2_S4_c [cyt] => 2 pSMAD2_c [cyt] + SMAD4_c [cyt]
   rate = cyt * kb_trimmer * pS2_pS2_S4_c
28. reaction28: 2 pSMAD2_n [nuc] + SMAD4_n [nuc] => pS2_pS2_S4_n [nuc]
   rate = nuc * kf_trimmer * pS2_n^2 * S4_n
   GO:0070208
29. reaction29: pS2_pS2_S4_n [nuc] => 2 pSMAD2_n [nuc] + SMAD4_n [nuc]
   rate = nuc * kb_trimmer * pS2_pS2_S4_n
30. reaction30: 3 pSMAD2_c [cyt] => pSMAD2_trimer_c [cyt]
   rate = cyt * Function_for_reaction30(index_kf_homotrimer, kf_trimmer, pS2_c)
   GO:0070207
31. reaction31: 3 pSMAD2_n [nuc] => pSMAD2_trimer_n [nuc]
   rate = nuc * Function_for_reaction31_1(index_kf_homotrimer, kf_trimmer, pS2_n)
   GO:0070207
32. reaction32: pSMAD2_trimer_n [nuc] => 3 pSMAD2_n [nuc]
   rate = nuc * Function_for_reaction32_2(index_kb_homotrimer, kb_trimmer, pS2_pS2_pS2_n)
33. reaction33: pSMAD2_trimer_c [cyt] => 3 pSMAD2_c [cyt]
   rate = cyt * Function_for_reaction33_3(index_kb_homotrimer, kb_trimmer, pS2_pS2_pS2_c)
34. reaction34: SMAD2_c [cyt] => SMAD2_n [nuc]
   rate = Function_for_reaction34_3(S2_c, S2_import_to_nuc, cyt)
   GO:0006606
35. reaction35: SMAD2_n [nuc] => SMAD2_c [cyt]
   rate = Function_for_reaction35_4(S2_export_from_nuc, S2_n, nuc)
   GO:0006611
36. reaction36: SMAD4_c [cyt] => SMAD4_n [nuc]
   rate = Function_for_reaction36_4(S4_c, S4_import_to_nuc, cyt)
   GO:0006606
37. reaction37: SMAD4_n [nuc] => SMAD4_c [cyt]
   rate = Function_for_reaction37_4(S4_export_from_nuc, S4_n, nuc)
   GO:0006611
38. reaction38: pSMAD2_c [cyt] => pSMAD2_n [nuc]
   rate = Function_for_reaction38_4(S2_import_to_nuc, cyt, pS2_c)
   GO:0006606
39. reaction39: pSMAD2_n [nuc] => pSMAD2_c [cyt]
   rate = Function_for_reaction39_4(S2_export_from_nuc, nuc, pS2_n)
   GO:0006611
40. reaction40: pS2_pS2_S4_c [cyt] => pS2_pS2_S4_n [nuc]
   rate = Function_for_reaction40_4(Trimer_import_to_nuc, cyt, pS2_pS2_S4_c)
   GO:0006606
41. reaction41: pSMAD2_trimer_c [cyt] => pSMAD2_trimer_n [nuc]
   rate = Function_for_reaction41_1(Trimer_import_to_nuc, cyt, pS2_pS2_pS2_c)
   GO:0006606
42. reaction42: pSMAD2_n [nuc] => SMAD2_n [nuc]
   rate = nuc * k_Dephos * pS2_n
43. reaction43: pS2_pS2_S4_n [nuc] => pSMAD2_n [nuc] + SMAD2_n [nuc] + SMAD4_n [nuc]
   rate = nuc * Function_for_reaction43(index_trimer_dephos, k_Dephos, pS2_pS2_S4_n)
44. reaction44: (nothing) => SMAD2_c [cyt]
   rate = cyt * Function_for_reaction44_3(S2_export_from_nuc, S2_import_to_nuc, S2_total, kdeg_S2)
45. reaction45: (nothing) => SMAD4_c [cyt]
   rate = cyt * Function_for_reaction45_4(S4_export_from_nuc, S4_import_to_nuc, S4_total, kdeg_S4)
46. reaction46: (nothing) => TGFb_TGFR1_surface [cyt]
   rate = cyt * Function_for_reaction46_4(R1_total, index_k_out_1_relative_speed, k_in_1, kdeg_R1)
47. reaction47: (nothing) => TGFb_TGFR2_surface [cyt]
   rate = cyt * Function_for_reaction47_4(R2_total, index_k_out_2_relative_speed, k_in_2, kdeg_R2)
48. reaction50: (nothing) => SMAD7_mRNA1 [nuc]
   modifier: pS2_pS2_S4_n [nuc] (raises the rate)
   rate = nuc * Function_for_reaction50__2(K_mran, hill_fact1, k_induced_S7_production, mRNA_prod, pS2_pS2_S4_n)
   GO:0009299
49. reaction51: SMAD7_mRNA1 [nuc] => SMAD7_mRNA [cyt]
   rate = Function_for_reaction51_1(Smad7mRNA1, export_cytoplasm, nuc)
   GO:0006397
50. reaction52: (nothing) => SMAD7 [cyt]
   modifier: SMAD7_mRNA [cyt] (raises the rate)
   rate = cyt * Function_for_reaction52_2(Smad7mRNA, k_S7_protein)
   GO:0009299
51. reaction53: SMAD2_c [cyt] => (nothing)
   rate = cyt * kdeg_S2 * S2_c
52. reaction54: SMAD2_n [nuc] => (nothing)
   rate = nuc * kdeg_S2 * S2_n
53. reaction55: pSMAD2_n [nuc] => (nothing)
   rate = nuc * kdeg_S2 * pS2_n
54. reaction56: pSMAD2_c [cyt] => (nothing)
   rate = cyt * kdeg_S2 * pS2_c
55. reaction57: SMAD4_c [cyt] => (nothing)
   rate = cyt * kdeg_S4 * S4_c
56. reaction58: SMAD4_n [nuc] => (nothing)
   rate = nuc * kdeg_S4 * S4_n
57. reaction59: pS2_pS2_S4_c [cyt] => pSMAD2_c [cyt] + SMAD4_c [cyt]
   rate = cyt * kdeg_S2 * pS2_pS2_S4_c
58. reaction60: pS2_pS2_S4_c [cyt] => 2 pSMAD2_c [cyt]
   rate = cyt * kdeg_S4 * pS2_pS2_S4_c
59. reaction61: pSMAD2_trimer_c [cyt] => 2 pSMAD2_c [cyt]
   rate = cyt * kdeg_S2 * pS2_pS2_pS2_c
60. reaction62: pS2_pS2_S4_n [nuc] => pSMAD2_n [nuc] + SMAD4_n [nuc]
   rate = nuc * kdeg_S2 * pS2_pS2_S4_n
61. reaction63: pS2_pS2_S4_n [nuc] => 2 pSMAD2_n [nuc]
   rate = nuc * kdeg_S4 * pS2_pS2_S4_n
62. reaction64: pSMAD2_trimer_n [nuc] => 2 pSMAD2_n [nuc]
   rate = nuc * kdeg_S2 * pS2_pS2_pS2_n
63. reaction65: SMAD7_mRNA1 [nuc] => (nothing)
   rate = nuc * kmRNA1deg_S7 * Smad7mRNA1
64. reaction66: SMAD7_mRNA [cyt] => (nothing)
   rate = cyt * kmRNAdeg_S7 * Smad7mRNA
65. reaction67: SMAD7 [cyt] => (nothing)
   rate = cyt * kdeg_S7 * S7
66. reaction68: TGFb [cyt] => (nothing)
   rate = cyt * WASH_LIGAND * TGFb

Rules and equations
- TGFb_Ligand_DOSE = 100
- NUC_CYT_SMAD2 = offset_restimulation_2_5pM + scale_restimulation_2_5pM * (2 * pS2_pS2_S4_n + S2_n + pS2_n + 3 * pS2_pS2_pS2_n) / (2 * pS2_pS2_S4_c + S2_c + pS2_c + 3 * pS2_pS2_pS2_c)

Functions
- Function_for_reaction15(Inactive_Rec, index_seq_kb, kf_Seq_S7_Rec) = Inactive_Rec * index_seq_kb * kf_Seq_S7_Rec
- Function_for_reaction39_4(S2_export_from_nuc, nuc, pS2_n) = nuc * S2_export_from_nuc * pS2_n
- Function_for_reaction41_1(Trimer_import_to_nuc, cyt, pS2_pS2_pS2_c) = cyt * Trimer_import_to_nuc * pS2_pS2_pS2_c
- Function_for_reaction46_4(R1_total, index_k_out_1_relative_speed, k_in_1, kdeg_R1) = R1_total * k_in_1 * kdeg_R1^2 / (k_in_1 * kdeg_R1 + kdeg_R1^2 + index_k_out_1_relative_speed * k_in_1 * kdeg_R1)
- Function_for_reaction21_3(TGFb_R2_endo, index_k_out_2_relative_speed, k_in_2) = TGFb_R2_endo * index_k_out_2_relative_speed * k_in_2
- Function_for_reaction22_3(Active_Rec, index_active_Rec_internalize, k_in_1) = Active_Rec * index_active_Rec_internalize * k_in_1
- Function_for_reaction34_3(S2_c, S2_import_to_nuc, cyt) = cyt * S2_c * S2_import_to_nuc
- Function_for_reaction51_1(Smad7mRNA1, export_cytoplasm, nuc) = nuc * Smad7mRNA1 * export_cytoplasm
- Function_for_reaction32_2(index_kb_homotrimer, kb_trimmer, pS2_pS2_pS2_n) = index_kb_homotrimer * kb_trimmer * pS2_pS2_pS2_n
- Function_for_reaction36_4(S4_c, S4_import_to_nuc, cyt) = cyt * S4_c * S4_import_to_nuc
- Function_for_reaction52_2(Smad7mRNA, k_S7_protein) = Smad7mRNA * k_S7_protein
- Function_for_reaction6(Active_R2, index_kb_R2, k_medium, kf_R2_activation) = Active_R2 * index_kb_R2 * kf_R2_activation / k_medium
- Function_for_reaction50__2(K_mran, hill_fact1, k_induced_S7_production, mRNA_prod, pS2_pS2_S4_n) = mRNA_prod + k_induced_S7_production * pS2_pS2_S4_n^hill_fact1 / (K_mran^hill_fact1 + pS2_pS2_S4_n^hill_fact1)
- Function_for_reaction20_3(TGFb_R1_endo, index_k_out_1_relative_speed, k_in_1) = TGFb_R1_endo * index_k_out_1_relative_speed * k_in_1
- Function_for_reaction17(Inactive_Rec, index_induced_R2_deg, kdeg_R2) = Inactive_Rec * index_induced_R2_deg * kdeg_R2
- Function_for_reaction30(index_kf_homotrimer, kf_trimmer, pS2_c) = index_kf_homotrimer * kf_trimmer * pS2_c^3
- Function_for_reaction35_4(S2_export_from_nuc, S2_n, nuc) = nuc * S2_n * S2_export_from_nuc
- Function_for_reaction5(Active_R2, index_kb_R2, kf_R2_activation) = Active_R2 * index_kb_R2 * kf_R2_activation
- Function_for_reaction37_4(S4_export_from_nuc, S4_n, nuc) = nuc * S4_n * S4_export_from_nuc
- Function_for_reaction45_4(S4_export_from_nuc, S4_import_to_nuc, S4_total, kdeg_S4) = S4_total * (S4_import_to_nuc * kdeg_S4 + S4_export_from_nuc * kdeg_S4 + kdeg_S4^2) / (2 * S4_import_to_nuc + S4_export_from_nuc + kdeg_S4)
- Function_for_reaction38_4(S2_import_to_nuc, cyt, pS2_c) = cyt * S2_import_to_nuc * pS2_c
- Function_for_reaction31_1(index_kf_homotrimer, kf_trimmer, pS2_n) = index_kf_homotrimer * kf_trimmer * pS2_n^3
- Function_for_reaction43(index_trimer_dephos, k_Dephos, pS2_pS2_S4_n) = index_trimer_dephos * k_Dephos * pS2_pS2_S4_n
- Function_for_reaction4(Active_R2, index_kb_R2, kf_R2_activation) = Active_R2 * index_kb_R2 * kf_R2_activation
- Function_for_reaction1(TGFb, TGFb_R2_surface, k_medium, kf_R2_activation) = TGFb * TGFb_R2_surface * kf_R2_activation / k_medium
- Function_for_reaction8(Active_Rec, index_kb_R1, kf_R1_activation) = Active_Rec * index_kb_R1 * kf_R1_activation
- Function_for_reaction33_3(index_kb_homotrimer, kb_trimmer, pS2_pS2_pS2_c) = index_kb_homotrimer * kb_trimmer * pS2_pS2_pS2_c
- Function_for_reaction16(Inactive_Rec, index_induced_ligand_deg, kin_deg_Ligand) = Inactive_Rec * index_induced_ligand_deg * kin_deg_Ligand
- Function_for_reaction25__1(Active_Rec_endo, S2_c, k_phosphorylation) = k_phosphorylation * Active_Rec_endo * S2_c
- Function_for_reaction40_4(Trimer_import_to_nuc, cyt, pS2_pS2_S4_c) = cyt * Trimer_import_to_nuc * pS2_pS2_S4_c
- Function_for_reaction47_4(R2_total, index_k_out_2_relative_speed, k_in_2, kdeg_R2) = R2_total * k_in_2 * kdeg_R2^2 / (k_in_2 * kdeg_R2 + kdeg_R2^2 + index_k_out_2_relative_speed * k_in_2 * kdeg_R2)
- Function_for_reaction3(TGFb, TGFb_R2_surface, kf_R2_activation) = TGFb * TGFb_R2_surface * kf_R2_activation
- Function_for_reaction44_3(S2_export_from_nuc, S2_import_to_nuc, S2_total, kdeg_S2) = S2_total * (S2_import_to_nuc * kdeg_S2 + S2_export_from_nuc * kdeg_S2 + kdeg_S2^2) / (2 * S2_import_to_nuc + S2_export_from_nuc + kdeg_S2)
- Function_for_reaction2(TGFb, TGFb_R2_surface, kf_R2_activation) = TGFb * TGFb_R2_surface * kf_R2_activation

Parameters
K_mran = 223.595; R1_total = 34.8728; R2_total = 34.9992; S2_export_from_nuc = 1.9987; S2_import_to_nuc = 0.371577; S2_total = 876.042; S4_export_from_nuc = 0.196811; S4_import_to_nuc = 0.0370885; S4_total = 629.893; Trimer_import_to_nuc = 0.144033; export_cytoplasm = 0.0304371; hill_fact1 = 3.98593
index_active_Rec_internalize = 0.537381; index_induced_R2_deg = 1.00038; index_induced_ligand_deg = 2.72107; index_k_out_1_relative_speed = 0.566652; index_k_out_2_relative_speed = 0.245785; index_kb_R1 = 1.6123; index_kb_R2 = 8.70468; index_kb_homotrimer = 0.0164056; index_kf_homotrimer = 4.48446; index_seq_kb = 0.000881183; index_trimer_dephos = 2.60999; kS4_effective_2 = 1
k_Dephos = 0.139418; k_S7_protein = 0.21827; k_disso_Active_Rec = 0.00103715; k_in_1 = 0.200921; k_in_2 = 0.625805; k_induced_S7_production = 4.99901; k_medium = 2018.93; k_phosphorylation = 0.0701274; kb_trimmer = 1.60762; kdeg_R1 = 0.0586555; kdeg_R2 = 0.00100039; kdeg_S2 = 0.000514148
kdeg_S4 = 0.00480203; kdeg_S7 = 0.00102254; kf_R1_activation = 4.98548; kf_R2_activation = 4.95555; kf_Seq_S7_Rec = 0.882167; kf_trimmer = 4.8143; kin_deg_Ligand = 0.720198; kmRNA1deg_S7 = 0.00521889; kmRNAdeg_S7 = 0.0990155; mRNA_prod = 0.0130887; effective (Restimulation) = 0; WASH_LIGAND = 0
offset_restimulation_2_5pM (offset_restimulation_100pM) = 0.0807; scale_restimulation_2_5pM (scale_restimulation_100pM) = 0.9826

Initial assignments
- TGFb_R1_surface = R1_total * kdeg_R1 * (kdeg_R1 + index_k_out_1_relative_speed * k_in_1) / (k_in_1 * kdeg_R1 + kdeg_R1^2 + index_k_out_1_relative_speed * k_in_1 * kdeg_R1)
- TGFb_R2_surface = R2_total * kdeg_R2 * (kdeg_R2 + index_k_out_2_relative_speed * k_in_2) / (k_in_2 * kdeg_R2 + kdeg_R2^2 + index_k_out_2_relative_speed * k_in_2 * kdeg_R2)
- TGFb_R1_endo = R1_total * k_in_1 * kdeg_R1 / (k_in_1 * kdeg_R1 + kdeg_R1^2 + index_k_out_1_relative_speed * k_in_1 * kdeg_R1)
- TGFb_R2_endo = R2_total * k_in_2 * kdeg_R2 / (k_in_2 * kdeg_R2 + kdeg_R2^2 + index_k_out_2_relative_speed * k_in_2 * kdeg_R2)
- S2_c = S2_total * (S2_export_from_nuc + kdeg_S2) / (2 * S2_import_to_nuc + S2_export_from_nuc + kdeg_S2)
- S4_c = S4_total * (S4_export_from_nuc + kdeg_S4) / (2 * S4_import_to_nuc + S4_export_from_nuc + kdeg_S4)
- Smad7mRNA = export_cytoplasm * mRNA_prod / (2 * kmRNAdeg_S7 * (export_cytoplasm + kmRNA1deg_S7))
- S7 = export_cytoplasm * k_S7_protein * mRNA_prod / (2 * kdeg_S7 * kmRNAdeg_S7 * (export_cytoplasm + kmRNA1deg_S7))
- Smad7mRNA1 = mRNA_prod / (export_cytoplasm + kmRNA1deg_S7)
- S2_n = 2 * S2_total * S2_import_to_nuc / (2 * S2_import_to_nuc + S2_export_from_nuc + kdeg_S2)
- S4_n = 2 * S4_total * S4_import_to_nuc / (2 * S4_import_to_nuc + S4_export_from_nuc + kdeg_S4)
- WASH_LIGAND = 0

Events
- Ligand1_injection: when time = 1e-06, set TGFb = TGFb_Ligand_DOSE
- Ligand1_start_wash: when time > 359 and time < 359.5, set WASH_LIGAND = 1000000
- Ligand2_injection: when time = 360.1, set TGFb = TGFb_Ligand_DOSE
- Ligand1_stop_wash: when time >= 360, set WASH_LIGAND = 0